Reaction: 1,2-Diacyl-sn-glycerol(14:0/20:4(5Z,8Z,11Z,14Z)) (MNXM1091507) + Phosphatidylethanolamine(16:0/16:1(9Z)) (MNXM1093846) = Triacylglycerol (14:0/20:4(5Z,8Z,11Z,14Z)/16:1(9Z)) (MNXM1094161) + 1-hexadecanoyl-sn-glycero-3-phosphoethanolamine (MNXM32511)
Not balanced or not checked.

The same reaction in each source database:
- BiGG: 1-Acyl-sn-glycero-3-phosphoethanolamine (n-C16:0) + Triacylglycerol (14:0/20:4(5Z,8Z,11Z,14Z)/16:1(9Z)) = 1,2-Diacyl-sn-glycerol(14:0/20:4(5Z,8Z,11Z,14Z)) + Phosphatidylethanolamine(16:0/16:1(9Z))

Names: Phospholipid: diacylglycerol acyltransferase (14:0/20:4(5Z,8Z,11Z,14Z)/16:1(9Z))

Source identifiers: BiGG PLDAGAT_MYRS_ARA_HDE_PE_10_c
MetaNetX MNXR161588
